Succinate and the GPR91 signaling pathway in the retinas of STZ-induced diabetic rats
ERK1/2/COX-2/PGE2 signaling pathway mediates GPR91-dependent VEGF release in streptozotocin-induced diabetes. Tingting Li, et al. Mol Vis. 2014;20:1109-1121. PMC4119234, F5

Succinate and the GPR91 signaling pathway in the retinas of STZ-induced diabetic rats. Each solid line and arrow denotes a step in an activating pathway. Succinate accumulation triggered by hyperglycemia activates GPR91 signaling, sequentially activating ERK1/2 and then upregulating COX-2 and PGE2 expression, and later increasing VEGF release in retinal ganglion cells. The increase of VEGF induces retinal vascular dysfunction and plays a key role in the pathology of diabetic retinopathy. The long dashed line and vertical lines denotes a step in an inhibiting pathway. U0126 blocks the ERK1/2 signaling pathway and the downstream expression of COX-2, PGE2, and VEGF. NS-398 blocks COX-2 and PGE2 and decreases PGE2-mediated VEGF synthesis.

Automatic matches of the figure's words to Homo sapiens gene names (unchecked): VEGFD, MAPK1, VEGFB, MAPK3, VEGFC, VEGFA, SUCNR1, PGF
